A human disease entry

## Genes
  NKX2-1 (NK2 homeobox 1)

This disease is Brain-lung-thyroid syndrome.
KEGG disease H00913
Also called: Choreoathetosis, hypothyroidism, and neonatal respiratory distress
Category: Endocrine and metabolic disease

Choreoathetosis, hypothyroidism, and neonatal respiratory distress is a syndrome of congenital hypothyroidism associated with pulmonary problems, mental retardation, muscular hypotonia and persistent ataxia which could be described as choreoathetosis. This disorder is attributed to mutations of the NKX2.1, a homeodomain transcription factor expressed in the developing thyroid, respiratory epithelium, and specific areas of the forebrain during embrypgenesis.

## Classification
  Human diseases > Endocrine and metabolic diseases > Thyroid gland diseases
  Human diseases in ICD-11 classification > 12 Diseases of the respiratory system > Respiratory diseases principally affecting the lung interstitium > CB04  Primary interstitial lung diseases specific to infancy or childhood

## Cross-references
  ICD-11: CB04.5
  ICD-10: E03.1
  MeSH: C567034
  OMIM: 610978

## References
  Doyle DA et al. Autosomal dominant transmission of congenital hypothyroidism, neonatal respiratory distress, and ataxia caused by a mutation of NKX2-1. J Pediatr 145:190-3 (2004) doi:10.1016/j.jpeds.2004.04.011
  Gruters A et al. Neonatal thyroid disorders. Horm Res 59 Suppl 1:24-9 (2003) doi:10.1159/000067841
  Ferrara AM et al. A novel NKX2.1 mutation in a family with hypothyroidism and benign hereditary chorea. Thyroid 18:1005-9 (2008) doi:10.1089/thy.2008.0085
